FBXO5 protein (gene FBXO5, UniProt A2VEA6, BMDBP02479)

Organism: Bos taurus
Type: enzyme
General function: Involved in zinc ion binding

Associated metabolites
Zinc